A drug

[Properties]
Formula: C11H19NO9. Na
Exact mass: 332.0958
Mol weight: 332.26

[Efficacy]
Expectorant

[Metabolism]
Enzyme: NPL

[Class]
Metabolizing enzyme substrate
DG03304  NPL substrate

The drug described above: Sodium aceneuramate (JAN)
KEGG drug D09855
Also called: Sodium N-acetylneuraminate

[Classification]
Anatomical Therapeutic Chemical (ATC) classification > M MUSCULO-SKELETAL SYSTEM > M09 OTHER DRUGS FOR DISORDERS OF THE MUSCULO-SKELETAL SYSTEM > M09A OTHER DRUGS FOR DISORDERS OF THE MUSCULO-SKELETAL SYSTEM > M09AX Other drugs for disorders of the musculo-skeletal system > M09AX05 Aceneuramic acid
Drug groups > Metabolizing enzyme substrate > DG03304  NPL substrate > DG02580  Aceneuramic acid
Drug metabolizing enzymes and transporters [br08309.html] > Drug metabolizing enzymes

[Comment]
ATC code: M09AX05
Chemical structure group: DG02580
Product (DG02580): D11016<JP>

[Cross-references]
CAS: 92413-99-5
PubChem: 124490594
LigandBox: D09855
